A KEGG ortholog group

## Pathways
  Cytokine-cytokine receptor interaction (map04060)
  PI3K-Akt signaling pathway (map04151)
  Apoptosis (map04210)
  JAK-STAT signaling pathway (map04630)
  Hematopoietic cell lineage (map04640)
  Pathways in cancer (map05200)

## Functional classification
  KEGG Orthology (KO) > Brite Hierarchies > Protein families: signaling and cellular processes > Cytokine receptors
  KEGG Orthology (KO) > Brite Hierarchies > Protein families: signaling and cellular processes > CD molecules
  Cytokine receptors > Interleukin receptor families > IL3 receptor family
  CD molecules > Proteins

The ortholog described above: interleukin 3 receptor alpha
KEGG ortholog K04737
Symbol: IL3RA, CD123

## Genes in model organisms
  Homo sapiens (human): IL3RA
  Mus musculus (house mouse): Il3ra
  Rattus norvegicus (rat): Il3ra

## Cross-references
  GO: 0004912

## References
  Kitamura T et al. Expression cloning of the human IL-3 receptor cDNA reveals a shared beta subunit for the human IL-3 and GM-CSF receptors. Cell 66:1165-74 (1991) PMID:1833064
  Geijsen N et al. Specificity in cytokine signal transduction: lessons learned from the IL-3/IL-5/GM-CSF receptor family. Cytokine Growth Factor Rev 12:19-25 (2001) doi:10.1016/S1359-6101(00)00019-8
  Hara T and Miyajima A. Function and signal transduction mediated by the interleukin 3 receptor system in hematopoiesis. Stem Cells 14:605-18 (1996) PMID:8948019
